PTPN2 (protein tyrosine phosphatase non-receptor type 2)
Homo sapiens, DEPOD

Protein substrates and sites (17):
- STAT5A (signal transducer and activator of transcription 5A): (in vitro and in vivo); PMID 11773439
- CAV1 (caveolin 1): Tyr-14 SEGHLyTVPIR (in vitro); PMID 20940300
- STAT5B (signal transducer and activator of transcription 5B): (in vitro and in vivo); PMID 11773439
- MET (MET proto-oncogene, receptor tyrosine kinase): Tyr-1234, Tyr-1235 MYDKEyYSVHN, YDKEYySVHNK (in vivo); PMID 18819921
- JAK1 (Janus kinase 1): Tyr-1033, Tyr-1034 ETDKEyYTVKD, TDKEYyTVKDD (in vivo); PMID 11909529
- STAT6 (signal transducer and activator of transcription 6): (in vitro and in vivo); PMID 17210636
- EGFR (epidermal growth factor receptor): (in vitro and in vivo); PMID 9488479, 10488121, 11479308
- WASL (WASP like actin nucleation promoting factor): Tyr-256 TSKVIyDFIEK (in vitro); PMID 16293614
- SHC1 (SHC adaptor protein 1): Tyr-239 in Isoform p52Shc PPDHQyYNDFP (in vivo); PMID 9488479
- FKBP4 (FKBP prolyl isomerase 4): (in vivo); PMID 12552015
- STAT3 (signal transducer and activator of transcription 3): (in vitro and in vivo); PMID 12359225
- STAT1 (signal transducer and activator of transcription 1): Tyr-701 PKGTGyIKTEL (in vitro and in vivo); PMID 12138178, 12923054, 12171910
- JAK3 (Janus kinase 3): (in vivo); PMID 11909529
- KDR (kinase insert domain receptor): Tyr-996, Tyr-1054, Tyr-1059, Tyr-1214 APEDLyKDFLT, LARDIyKDPDY, YKDPDyVRKGD, DPKFHyDNTAG (in vitro and in vivo); PMID 18840653
- PDGFRB (platelet derived growth factor receptor beta): Tyr-771, Tyr-1021 IESSNyMAPYD, EGDNDyIIPLP (in vitro and in vivo); PMID 14966296
- INSR (insulin receptor): Tyr-1189, Tyr-1190 IYETDyYRKGG, YETDYyRKGGK (in vitro and in vivo); PMID 12612081, 10734133
- SRC (SRC proto-oncogene, non-receptor tyrosine kinase): Tyr-419 IEDNEyTARQG (in vitro and in vivo); PMID 15696169
